Pathway: glycogen biosynthesis
Organism: Salmonella paratyphi C (strain RKS4594)

Class: Glycan biosynthesis

Member: Glycogen synthase, gene glgA (SPC_3604), UniProt C0Q0K9, EC 2.4.1.21
  [(1->4)-alpha-D-glucosyl](n) + ADP-alpha-D-glucose = [(1->4)-alpha-D-glucosyl](n+1) + ADP + H(+) [RHEA:18189]
  Evidence for the pathway: by sequence model
Member: Glucose-1-phosphate adenylyltransferase, gene glgC (SPC_3605), UniProt C0Q0L0, EC 2.7.7.27
  alpha-D-glucose 1-phosphate + ATP + H(+) = ADP-alpha-D-glucose + diphosphate [RHEA:12120]
  Regulation: Allosterically activated by fructose-1,6-bisphosphate (F16BP) and inhibited by AMP.
  Function: Involved in the biosynthesis of ADP-glucose, a building block required for the elongation reactions to produce glycogen. Catalyzes the reaction between ATP and alpha-D-glucose 1-phosphate (G1P) to produce pyrophosphate and ADP-Glc.
  Evidence for the pathway: by sequence model
